DTTP biosynthesis in Edwardsiella ictaluri (strain 93-146)

Class: Pyrimidine metabolism

Member: Thymidylate synthase, gene thyA (NT01EI_0801), UniProt C5BH86, EC 2.1.1.45
  dUMP + (6R)-5,10-methylene-5,6,7,8-tetrahydrofolate = 7,8-dihydrofolate + dTMP [RHEA:12104]
  Location: Cytoplasm
  Function: Catalyzes the reductive methylation of 2'-deoxyuridine-5'-monophosphate (dUMP) to 2'-deoxythymidine-5'-monophosphate (dTMP) while utilizing 5,10-methylenetetrahydrofolate (mTHF) as the methyl donor and reductant in the reaction, yielding dihydrofolate (DHF) as a by-product. This enzymatic reaction provides an intracellular de novo source of dTMP, an essential precursor for DNA biosynthesis.
  Evidence for the pathway: by sequence model
